Potential crosstalk signaling pathway between PACAP and BDNF leading to neuroprotection; 1st, 2nd, and 3rd represent the three mechanisms leading to neuroprotection; arrow up—activation; arrow down—inhibition; striped line—plasma membrane
Multimodal Neuroprotection Induced by PACAP38 in Oxygen–Glucose Deprivation and Middle Cerebral Artery Occlusion Stroke Models. Philip Lazarovici, et al. J Mol Neurosci. ;48(3):526-540. PMC3955207, Fig. 9

Schematic diagram of potential crosstalk signaling pathway between PACAP and BDNF leading to neuroprotection; 1st, 2nd, and 3rd represent the three mechanisms leading to neuroprotection; arrow up—activation; arrow down—inhibition; striped line—plasma membrane

Possible Homo sapiens genes, matched automatically to the figure's text: AKT1, AKT3, PRKAR1A, PRKACA, DUSP2, PRKACB, PRKAR1B, ARHGDIG, AKT2, ARHGDIB, SRC, PRKACG, PRKAR2B, PRKAR2A, BDNF, ARHGDIA, NTRK2
